MetaCyc pathway: caffeine biosynthesis I

7 reactions in ModelSEED biochemistry, ordered through shared intermediates.

1. rxn42025 | unnamed reaction | S-Adenosyl-homocysteine => S-Adenosyl-L-methionine + Xanthosine | EC 2.1.1.158
2. rxn07707 | S-adenosyl-L-methionine:xanthosine N7-methyltransferase | S-Adenosyl-L-methionine + Xanthosine <=> S-Adenosyl-homocysteine + 7-Methylxanthosine | EC 2.1.1.158
3. rxn07708 | 7-methylxanthosine ribohydrolase | H2O + 7-Methylxanthosine <=> H+ + D-Ribose + 7-Methylxanthine | EC 3.2.2.25
4. rxn07709 | S-adenosyl-L-methionine:7-methylxanthine N3-methyltransferase | S-Adenosyl-L-methionine + 7-Methylxanthine <=> S-Adenosyl-homocysteine + H+ + Theobromine | EC 2.1.1.159, 2.1.1.160
5. rxn07710 | S-adenosyl-L-methionine:3,7-dimethylxanthine N1-methyltransferase | S-Adenosyl-L-methionine + Theobromine <=> S-Adenosyl-homocysteine + H+ + Caffeine | EC 2.1.1.160
6. rxn15707 | 7-methylxanthosine ribohydrolase | H2O + 7-Methylxanthosine <=> H+ + 7-Methylxanthine + beta-D-Ribofuranose | EC 3.2.2.25
7. rxn24323 | 7-methylxanthosine nucleosidase | H2O + 7-Methylxanthosine <=> H+ + 7-Methylxanthine + RIBOSE | EC 3.2.2.25

Classes: Caffeine Biosynthesis; Purine Alkaloid Biosynthesis; Alkaloid Biosynthesis; Nitrogen-Containing Secondary Compound Biosynthesis; Secondary Metabolite Biosynthesis

Contains: theobromine biosynthesis I